bisphenol A
Rutilus rutilus, Comparative Toxicogenomics Database, MeSH C006780

Bisphenol A results in increased activity of protein:
- ESR1 (PMID 24689804)
